Ptk7
Organism: Mus musculus
Protein name: Inactive tyrosine-protein kinase 7

Ligands in cell-cell communication lists:
- Wnt3a (Protein Wnt-3a): listed by CellTalkDB, ConnectomeDB2025; inferred from the human pair; PMID 28420671, 21772251
- Wnt5a (Protein Wnt-5a): listed by ConnectomeDB2025, LIANA mouse consensus; inferred from the human pair; PMID 26499793
- Wnt8a (Protein Wnt-8a): listed by CellTalkDB, ConnectomeDB2025; inferred from the human pair; PMID 21772251
- Dsc2 (Desmocollin-2): listed by NicheNet v1; predicted
- Dsg2 (Desmoglein-2): listed by NicheNet v1; predicted
- Jag2 (Protein jagged-2): listed by NicheNet v1; predicted
- Pcdh7: listed by NicheNet v1; predicted
- Postn (Periostin): listed by LIANA mouse consensus
- Wnt8b (Protein Wnt-8b): listed by CellTalkDB; PMID 21772251
- Wnt9a (Protein Wnt-9a): listed by NicheNet v1; predicted